Organism: Mus musculus
Source: PhosphoSitePlus regulatory sites

Modified sites with a known effect (4):
- S133 phosphorylation: EILSRRPsYRKILNE | domain pKID | function: activity, induced; activity, inhibited | process: transcription, induced; transcription, altered | PMID 17526487; 7923380; 8114763; 8404858
- S156 phosphorylation: PKIEEEKsEEEGTPP | function: activity, inhibited | process: transcription, altered | PMID 8114763
- S284 phosphorylation: QGVVMAAsPGSLHSP | function: activity, inhibited | process: transcription, altered | PMID 8114763
- S290 phosphorylation: ASPGSLHsPQQLAEE | function: activity, inhibited | process: transcription, altered | PMID 8114763

Protein: Crem (cAMP responsive element modulator)
Protein type: DNA-binding; Transcription factor
UniProt: P27699
